MNXR134043: carboxylesterase

Reaction: alpha-Cyano-(6-methoxy-2-naphthyl)-methanol + (1S)-cis-3-(2,2-Dichlorovinyl)-2,2-dimethylcyclopropane carboxylate = (S)-alpha-Cyano(6-methoxy-2-naphthyl)-methyl-(1S)-cis-3-(2,2-dichlorovinyl)-2,2-dimethylcyclopropane carboxylate + H2O
Not balanced or not checked.
Compounds:
- alpha-Cyano-(6-methoxy-2-naphthyl)-methanol (MNXM162789; sabiorkM:24687), C13H11NO2, charge 0, SMILES COC1=CC=C2C=C(C(O)C#N)C=CC2=C1
- (1S)-cis-3-(2,2-Dichlorovinyl)-2,2-dimethylcyclopropane carboxylate (MNXM163941; sabiorkM:24668)
- (S)-alpha-Cyano(6-methoxy-2-naphthyl)-methyl-(1S)-cis-3-(2,2-dichlorovinyl)-2,2-dimethylcyclopropane carboxylate (MNXM165377; sabiorkM:24763)
- H2O (WATER; mnx:WATER), H2O, charge 0, SMILES [H]O[H]
EC numbers: 3.1.1.1 (carboxylesterase)

The same reaction in each source database:
- SABIO-RK 9836: H2O + (S)-alpha-Cyano(6-methoxy-2-naphthyl)-methyl-(1S)-cis-3-(2,2-dichlorovinyl)-2,2-dimethylcyclopropane carboxylate = (1S)-cis-3-(2,2-Dichlorovinyl)-2,2-dimethylcyclopropane carboxylate + (S)-alpha-Cyano(6-methoxy-2-naphthyl)-methanol
